Glyoxylate metabolism in Chlamydomonas reinhardtii
Subsystem of iRC1080, a genome-scale metabolic model of Chlamydomonas reinhardtii. It holds 15 reactions and 20 genes.

1. ATP-Citrate lyase, EC 4.1.3.6, 2.3.3.8
   ATP + Citrate + Coenzyme A -> Acetyl-CoA + ADP + Oxaloacetate + Phosphate  (cytosol)
   Genes: CRv4_Au5_s2_g8575_t1 and CRv4_Au5_s5_g12182_t1

2. N Formyl L kynurenine amidohydrolase, EC 3.5.1.9
   L Formylkynurenine + H2O -> L Kynurenine + Formate + H+  (cytosol)
   Genes: CRv4_Au5_s2_g9182_t1 or CRv4_Au5_s2_g9183_t1

3. Formate-tetrahydrofolate ligase, EC 6.3.4.3
   ATP + Formate + 5,6,7,8-Tetrahydrofolate -> 10-Formyltetrahydrofolate + ADP + Phosphate  (cytosol)
   Genes: CRv4_Au5_s13_g4386_t1

4. Formyltetrahydrofolate deformylase, EC 3.5.1.10
   10-Formyltetrahydrofolate + H2O -> Formate + H+ + 5,6,7,8-Tetrahydrofolate  (cytosol)
   Genes: CRv4_Au5_s10_g257_t1 or CRv4_Au5_s12_g4273_t1

5. Formamidase, glyoxysomal, EC 3.5.1.49
   Formamide + H2O -> Formate + Ammonium  (peroxisome/glyoxysome)
   Genes: CRv4_Au5_s16_g6887_t1

6. Glycolate dehydrogenase (NAD), EC 1.1.1.79, 1.1.1.26, 1.1.1.29
   Glyoxylate + H+ + Nicotinamide adenine dinucleotide - reduced -> Glycolate + Nicotinamide adenine dinucleotide  (cytosol)
   Genes: CRv4_Au5_s6_g13306_t1

7. Hydroxypyruvate reductase (NADH), EC 1.1.1.26, 1.1.1.29, 1.1.1.81
   H+ + Hydroxypyruvate + Nicotinamide adenine dinucleotide - reduced -> (R)-Glycerate + Nicotinamide adenine dinucleotide  (cytosol)
   Genes: CRv4_Au5_s6_g13306_t1

8. Glycerate kinase, EC 2.7.1.31
   ATP + (R)-Glycerate -> 3-Phospho-D-glycerate + ADP + H+  (cytosol)
   Genes: CRv4_Au5_s12_g3910_t1

9. 2-hydroxy-3-oxopropionate reductase, EC 1.1.1.60
   (R)-Glycerate + Nicotinamide adenine dinucleotide <-> 2-Hydroxy-3-oxopropanoate + H+ + Nicotinamide adenine dinucleotide - reduced  (mitochondria)
   Genes: CRv4_Au5_s18_g8005_t1

10. Isocitrate lyase, EC 4.1.3.1
   Isocitrate -> Glyoxylate + Succinate  (mitochondria)
   Genes: CRv4_Au5_s3_g11146_t1 or CRv4_Au5_s6_g13056_t1

11. Methenyltetrahydrofolate cyclohydrolase, EC 3.5.4.9, 1.5.1.15
   10-Formyltetrahydrofolate + H+ -> H2O + 5,10-Methenyltetrahydrofolate  (peroxisome/glyoxysome)
   Genes: CRv4_Au5_s3_g10407_t1 or CRv4_Au5_s3_g10795_t1

12. Oxalate decarboxylase, EC 4.1.1.2
   H+ + Oxalate -> CO2 + Formate  (mitochondria)
   Genes: CRv4_Au5_s7_g14417_t1

13. Phosphoglycolate phosphatase, glyoxysomal, EC 3.1.3.18
   2-Phosphoglycolate + H2O -> Glycolate + Phosphate  (peroxisome/glyoxysome)
   Genes: CRv4_Au5_s3_g10524_t1

14. (S)-2-hydroxy-acid oxidase, EC 1.1.3.15
   Glycolate + O2 -> Glyoxylate + Hydrogen peroxide  (peroxisome/glyoxysome)
   Genes: CRv4_Au5_s3_g10576_t1

15. Ribulose-bisphosphate carboxylase, EC 4.1.1.39
   O2 + D-Ribulose 1,5-bisphosphate -> 2-Phosphoglycolate + 3-Phospho-D-glycerate + 2 H+  (chloroplast)
   Genes: (CRv4_Au5_s2_g9202_t1 and CRv4_Au5_s2_g9203_t1) or (CRv4_Au5_s2_g9202_t1 and CRv4_Au5_s2_g9203_t1)

Genes: CRv4_Au5_s2_g8575_t1, CRv4_Au5_s5_g12182_t1, CRv4_Au5_s2_g9182_t1, CRv4_Au5_s2_g9183_t1, CRv4_Au5_s16_g6887_t1, CRv4_Au5_s10_g257_t1, CRv4_Au5_s12_g4273_t1, CRv4_Au5_s13_g4386_t1, CRv4_Au5_s12_g3910_t1, CRv4_Au5_s6_g13306_t1, CRv4_Au5_s3_g10576_t1, CRv4_Au5_s18_g8005_t1, CRv4_Au5_s3_g11146_t1, CRv4_Au5_s6_g13056_t1, CRv4_Au5_s3_g10407_t1, CRv4_Au5_s3_g10795_t1, CRv4_Au5_s7_g14417_t1, CRv4_Au5_s3_g10524_t1, CRv4_Au5_s2_g9202_t1, CRv4_Au5_s2_g9203_t1